NrdR regulon
Chlamydophila caviae GPIC, RegPrecise 3

Biological process: Deoxyribonucleotide biosynthesis
Effector: Deoxyribonucleotides
Regulator family: NrdR
Regulator locus tag: CCA00212
Regulog: NrdR - Chlamydiales
Regulator type: Transcription factor
Regulation mode: repressor
Size: 2 genes in 1 operons
Method: comparative genomics reconstruction; positions are relative to the first gene's start codon

Regulated operons:
Operon nrdA-nrdB
  Sites: TTCCTATATATGGTAT at -210 (score 5.7); TCACTACATATTGGGT at -178 (score 5.4)
  nrdA (CCA00777): Ribonucleotide reductase of class Ia (aerobic), alpha subunit (EC 1.17.4.1)
  nrdB (CCA00776): Ribonucleotide reductase of class Ia (aerobic), beta subunit (EC 1.17.4.1)
